CDPPB
Type: synthetic organic

Targets:
1. mGlu5 receptor [GRM5] (allosteric modulator, positive; pEC50 7.6-8.0; human; PMID 15608073, 15537338)
2. mGlu5 receptor [Grm5] (allosteric modulator, positive; pEC50 7.7; rat; PMID 15537338)